Relations of Homo sapiens DAO in HumanCyc, through Pathway Commons
These relations were computed from reaction records, so a cited paper may support only one of the underlying steps.

DAO catalyses a step that precedes the step catalysed by CAT [PMID 1999334, 8103425, 8769411, 9153402, 10656833, 10666617 and 8 more]; CPS1 [PMID 6249820, 7248316, 16616139]; EPX [PMID 16616139]; GLUL [PMID 8551033, 9359847, 16616139]; GMPR [PMID 16616139]; GMPR2 [PMID 16616139]; GNPDA1 [PMID 16616139]; GNPDA2 [PMID 16616139]; GPX1 [PMID 5549561, 8204670, 16616139]; GPX2 [PMID 8428933, 16616139]; GPX3 [PMID 3619451, 3668526, 16616139]; GPX5 [PMID 16616139]; GPX6 [PMID 16616139]; GPX7 [PMID 16616139, 22157330]; GPX8 [PMID 16616139]; LPO [PMID 16616139]; OAT [PMID 6819292, 16616139]; PRDX1 [PMID 16616139]; PRDX2 [PMID 16616139]; PXDN [PMID 16616139]; PXDNL [PMID 16616139]; TPO [PMID 16616139].
DAO controls consumption of D-alpha-amino acid [PMID 16616139].
DAO controls production of 2-oxo monocarboxylic acid [PMID 16616139]; ammonium [PMID 8103425, 9153402, 16616139, 17088322]; hydrogen peroxide [PMID 8103425, 9153402, 16141519, 16616139, 17088322].